hsa-miR-93-5p (part 2 of 2)
Homo sapiens, miRTarBase

Content: experimentally tested microRNA to target interactions; genes are those of the organism named

Weak evidence from HITS-CLIP, PMID 23706177 (6):
- RAB42 (RAB42, member RAS oncogene family)
- ABI2 (abl interactor 2)
- N4BP2L2 (NEDD4 binding protein 2 like 2)
- RMND1 (required for meiotic nuclear division 1 homolog)
- WDR73 (WD repeat domain 73)
- ZNF785 (zinc finger protein 785)

Weak evidence from HITS-CLIP, PMID 23824327 (35):
APOH ATAT1 BRI3BP C15orf40 CBX5 CBX8 CDIN1 CYB5A DEGS1 DHODH ELOC FAXC FEM1A GATAD1 GRK3 GTF2H2C H2BC8 HIP1 ICA1L KIAA0232 LIAS LSM3 MELK MFSD2A OSTM1
PAK6 PNRC1 POLM POLR3F RANGAP1 SPCS1 SPIB SRCAP TM4SF5 WDR53

Weak evidence from HITS-CLIP, PMID 24906430 (3):
MYH9, PIWIL2, PRKCB

Weak evidence from HITS-CLIP, PMID 27418678 (10):
- C17orf75 (chromosome 17 open reading frame 75)
- DCPH1 (damage control phosphatase 1)
- DNAAF10 (dynein axonemal assembly factor 10)
- FAM241A (family with sequence similarity 241 member A)
- MPPE1 (metallophosphoesterase 1)
- MRPS10 (mitochondrial ribosomal protein S10)
- OLAH (oleoyl-ACP hydrolase)
- SON (SON DNA and RNA binding protein)
- SP2 (Sp2 transcription factor)
- ZNF786 (zinc finger protein 786)

Weak evidence from Microarray, PMID 22995316 (1):
- UNKL (unk like zinc finger)

Weak evidence from Microarray, qRT-PCR, PMID 22815788 (7):
SASH1, MXD1, NPAS2, SNX16, EREG, MGLL, SNX9

Weak evidence from Microarray, qRT-PCR, PMID 28057018 (1):
- NFKBIA (NFKB inhibitor alpha)

Weak evidence from PAR-CLIP, HITS-CLIP, PMID 21572407 (4):
- ACSL4 (acyl-CoA synthetase long chain family member 4)
- CERCAM (cerebral endothelial cell adhesion molecule)
- ULK1 (unc-51 like autophagy activating kinase 1)
- USP48 (ubiquitin specific peptidase 48)

Weak evidence from PAR-CLIP, PMID 20371350 (29):
- F2R (coagulation factor II thrombin receptor)
- LRPAP1 (LDL receptor related protein associated protein 1)
- CCDC6 (coiled-coil domain containing 6)
- SNAP47 (synaptosome associated protein 47)
- HMGB2 (high mobility group box 2)
- ZNF354B (zinc finger protein 354B)
- TSKU (tsukushi, small leucine rich proteoglycan)
- BICD2 (BICD cargo adaptor 2)
- ITGB1 (integrin subunit beta 1)
- ZBTB37 (zinc finger and BTB domain containing 37)
- GPR137B (G protein-coupled receptor 137B)
- EIF4A2 (eukaryotic translation initiation factor 4A2)
- CLIP4 (CAP-Gly domain containing linker protein family member 4)
- RPL17-C18orf32 (RPL17-C18orf32 readthrough)
- CCDC71L (coiled-coil domain containing 71 like)
- CEP43 (centrosomal protein 43)
- RACGAP1 (Rac GTPase activating protein 1)
- CKAP2 (cytoskeleton associated protein 2)
- COX6B1 (cytochrome c oxidase subunit 6B1)
- NKIRAS1 (NFKB inhibitor interacting Ras like 1)
- AGMAT (agmatinase (putative))
- LRP12 (LDL receptor related protein 12)
- ZNF35 (zinc finger protein 35)
- RPRD2 (regulation of nuclear pre-mRNA domain containing 2)
- KCNB1 (potassium voltage-gated channel subfamily B member 1)
- CAV1 (caveolin 1)
- DSPP (dentin sialophosphoprotein)
- SESN3 (sestrin 3)
- PRRG4 (proline rich and Gla domain 4)

Weak evidence from PAR-CLIP, PMID 21572407 (54):
CBX1, CLIC4, CSDE1, DIS3L, DNAJC28, EIF2S1, ENPP5, F2RL3, FAM89A, FEM1B, FICD, FJX1, FOXC1, FOXJ2, GDF11, GNPTAB, H2BC5, HOXD11, HSPA4L, ISOC1, LEPROT, LUZP2, MAVS, MCC, MOSMO,
PLRG1, PLS1, POLR3A, PPP6R3, PTPDC1, PVR, RAB10, RAP2C, RGMB, RLIM, RORA, RPF2, RUFY2, SCD, SIK1, SLC25A44, SLC25A46, SMOC1, SOCS7, STK11IP, TCF7L2, TMEM200C, TRAPPC2, WASL, WIPF2,
XIAP, YWHAZ, ZNF107, ZNF681

Weak evidence from PAR-CLIP, PMID 22012620 (35):
TIPE1 ZNF93 KLF3 SPTLC2 XIRP2 TIMM17A FBXL7 ZNF532 TBL1XR1 DNAJB6 SERF1A SERF1B PRKAR1A TMEM196 CLEC12B FHDC1 RNASEH1 ZNF385A EIF4H ZMYM1 UNK TXK EXO5 KCNJ8 ELAVL2
KMT2B SALL3 TPK1 TNFRSF10B HMBOX1 ABHD15 TMEM131L ADAT2 DPYSL2 NME6

Weak evidence from PAR-CLIP, PMID 22100165 (17):
- A1CF (APOBEC1 complementation factor)
- ATAD2 (ATPase family AAA domain containing 2)
- CADM2 (cell adhesion molecule 2)
- CEP170 (centrosomal protein 170)
- EMC1 (ER membrane protein complex subunit 1)
- ITGA2 (integrin subunit alpha 2)
- LLPH (LLP homolog, long-term synaptic facilitation factor)
- NPNT (nephronectin)
- NRIP3 (nuclear receptor interacting protein 3)
- PFKFB2 (6-phosphofructo-2-kinase/fructose-2,6-biphosphatase 2)
- SLCO5A1 (solute carrier organic anion transporter family member 5A1)
- SORCS2 (sortilin related VPS10 domain containing receptor 2)
- SREK1IP1 (SREK1 interacting protein 1)
- TMEM9B (TMEM9 domain family member B)
- TSR1 (TSR1 ribosome maturation factor)
- VPS50 (VPS50 subunit of EARP/GARPII complex)
- WNK3 (WNK lysine deficient protein kinase 3)

Weak evidence from PAR-CLIP, PMID 22291592 (1):
- MORC1 (MORC family CW-type zinc finger 1)

Weak evidence from PAR-CLIP, PMID 23446348 (74):
- AGO3 (argonaute RISC catalytic component 3)
- RESF1 (retroelement silencing factor 1)
- CREB1 (cAMP responsive element binding protein 1)
- ZNF780A (zinc finger protein 780A)
- KCNMB1 (potassium calcium-activated channel subfamily M regulatory beta subunit 1)
- HNRNPR (heterogeneous nuclear ribonucleoprotein R)
- WSB1 (WD repeat and SOCS box containing 1)
- SP4 (Sp4 transcription factor)
- MED18 (mediator complex subunit 18)
- KLHL36 (kelch like family member 36)
- TMEM134 (transmembrane protein 134)
- PHTF2 (putative homeodomain transcription factor 2)
- RBM20 (RNA binding motif protein 20)
- FXYD5 (FXYD domain containing ion transport regulator 5)
- CRISPLD2 (cysteine rich secretory protein LCCL domain containing 2)
- ELK4 (ETS transcription factor ELK4)
- CEP72 (centrosomal protein 72)
- TMEM242 (transmembrane protein 242)
- REST (RE1 silencing transcription factor)
- NEK8 (NIMA related kinase 8)
- FOXK1 (forkhead box K1)
- SLC28A1 (solute carrier family 28 member 1)
- TMEM38A (transmembrane protein 38A)
- CNKSR3 (CNKSR family member 3)
- RRAGD (Ras related GTP binding D)
- SOCS5 (suppressor of cytokine signaling 5)
- CENPQ (centromere protein Q)
- EPS15L1 (epidermal growth factor receptor pathway substrate 15 like 1)
- PKNOX1 (PBX/knotted 1 homeobox 1)
- TTC9 (tetratricopeptide repeat domain 9)
- DNTTIP2 (deoxynucleotidyltransferase terminal interacting protein 2)
- ACVR1B (activin A receptor type 1B)
- POLR1B (RNA polymerase I subunit B)
- MED16 (mediator complex subunit 16)
- PCLAF (PCNA clamp associated factor)
- MORF4L1 (mortality factor 4 like 1)
- EFCAB11 (EF-hand calcium binding domain 11)
- HYPK (huntingtin interacting protein K)
- FNBP1L (formin binding protein 1 like)
- GPR155 (G protein-coupled receptor 155)
- GRK7 (G protein-coupled receptor kinase 7)
- QKI (QKI, KH domain containing RNA binding)
- NAGK (N-acetylglucosamine kinase)
- NARS1 (asparaginyl-tRNA synthetase 1)
- KIF6 (kinesin family member 6)
- PCBP2 (poly(rC) binding protein 2)
- QSOX1 (quiescin sulfhydryl oxidase 1)
- PDPK1 (3-phosphoinositide dependent protein kinase 1)
- CYCS (cytochrome c, somatic)
- LZIC (leucine zipper and CTNNBIP1 domain containing)
- BTF3L4 (basic transcription factor 3 like 4)
- BMP8B (bone morphogenetic protein 8b)
- COX19 (cytochrome c oxidase assembly factor COX19)
- MARCHF6 (membrane associated ring-CH-type finger 6)
- YIPF4 (Yip1 domain family member 4)
- GINS4 (GINS complex subunit 4)
- ZNF514 (zinc finger protein 514)
- MFN1 (mitofusin 1)
- CAVIN1 (caveolae associated protein 1)
- PRIM1 (DNA primase subunit 1)
- MIXL1 (Mix paired-like homeobox)
- ZNF682 (zinc finger protein 682)
- BCL2L2 (BCL2 like 2)
- MDM2 (MDM2 proto-oncogene)
- FZD9 (frizzled class receptor 9)
- TNRC6B (trinucleotide repeat containing adaptor 6B)
- HMGB1 (high mobility group box 1)
- DENND11 (DENN domain containing 11)
- CRCP (CGRP receptor component)
- SERF2 (small EDRK-rich factor 2)
- MFSD8 (major facilitator superfamily domain containing 8)
- DNAJC10 (DnaJ heat shock protein family (Hsp40) member C10)
- KCNA7 (potassium voltage-gated channel subfamily A member 7)
- NR2F6 (nuclear receptor subfamily 2 group F member 6)

Weak evidence from PAR-CLIP, PMID 23592263 (56):
- AKR7A2 (aldo-keto reductase family 7 member A2)
- ANKH (ANKH inorganic pyrophosphate transport regulator)
- ANKRD33B (ankyrin repeat domain 33B)
- ANKRD50 (ankyrin repeat domain 50)
- ATXN7L3B (ataxin 7 like 3B)
- BBX (BBX high mobility group box domain containing)
- BCL2L11 (BCL2 like 11)
- BMP2 (bone morphogenetic protein 2)
- BSCL2 (BSCL2 lipid droplet biogenesis associated, seipin)
- BZW1 (basic leucine zipper and W2 domains 1)
- CABLES1 (Cdk5 and Abl enzyme substrate 1)
- CAPN15 (calpain 15)
- CHSY1 (chondroitin sulfate synthase 1)
- CNOT6L (CCR4-NOT transcription complex subunit 6 like)
- COIL (coilin)
- CSNK1A1 (casein kinase 1 alpha 1)
- DUSP2 (dual specificity phosphatase 2)
- ERGIC2 (ERGIC and golgi 2)
- FHIP2A (FHF complex subunit HOOK interacting protein 2A)
- FOXQ1 (forkhead box Q1)
- GPR157 (G protein-coupled receptor 157)
- HMGB3 (high mobility group box 3)
- HSPA8 (heat shock protein family A (Hsp70) member 8)
- KIAA0513 (KIAA0513)
- KLF6 (KLF transcription factor 6)
- KRT10 (keratin 10)
- LPAR2 (lysophosphatidic acid receptor 2)
- MLLT1 (MLLT1 super elongation complex subunit)
- MYO1D (myosin ID)
- NETO2 (neuropilin and tolloid like 2)
- PDGFB (platelet derived growth factor subunit B)
- PITPNA (phosphatidylinositol transfer protein alpha)
- POFUT3 (protein O-fucosyltransferase 3)
- PRICKLE4 (prickle planar cell polarity protein 4)
- PTGFRN (prostaglandin F2 receptor inhibitor)
- PTP4A1 (protein tyrosine phosphatase 4A1)
- PXK (PX domain containing serine/threonine kinase like)
- RPS27A (ribosomal protein S27a)
- SEMA7A (semaphorin 7A (JohnMiltonHagen blood group))
- SGPL1 (sphingosine-1-phosphate lyase 1)
- SHOC2 (SHOC2 leucine rich repeat scaffold protein)
- SLC22A23 (solute carrier family 22 member 23)
- SLC30A1 (solute carrier family 30 member 1)
- SLC30A7 (solute carrier family 30 member 7)
- SMIM13 (small integral membrane protein 13)
- SOX4 (SRY-box transcription factor 4)
- TFAM (transcription factor A, mitochondrial)
- TPM4 (tropomyosin 4)
- UGCG (UDP-glucose ceramide glucosyltransferase)
- ZBTB5 (zinc finger and BTB domain containing 5)
- ZDHHC20 (zDHHC palmitoyltransferase 20)
- ZFYVE21 (zinc finger FYVE-type containing 21)
- ZFYVE26 (zinc finger FYVE-type containing 26)
- ZFYVE9 (zinc finger FYVE-type containing 9)
- ZNF652 (zinc finger protein 652)
- ZNF70 (zinc finger protein 70)

Weak evidence from PAR-CLIP, PMID 24398324 (6):
LAMTOR1 DNAJB9 ACER2 SKIL TRIM37 GATA6

Weak evidence from PAR-CLIP, PMID 26701625 (7):
- SYNJ2BP (synaptojanin 2 binding protein)
- MICOS10-NBL1 (MICOS10-NBL1 readthrough)
- RAB3IP (RAB3A interacting protein)
- DCBLD2 (discoidin, CUB and LCCL domain containing 2)
- NBL1 (NBL1, DAN family BMP antagonist)
- PLEKHM1 (pleckstrin homology and RUN domain containing M1)
- GPR183 (G protein-coupled receptor 183)

Weak evidence from PAR-CLIP, PMID 27292025 (8):
- PMAIP1 (phorbol-12-myristate-13-acetate-induced protein 1)
- ISY1 (ISY1 spliceosome associated protein)
- SESN1 (sestrin 1)
- DPP9 (dipeptidyl peptidase 9)
- LIMK1 (LIM domain kinase 1)
- KPNA6 (karyopherin subunit alpha 6)
- NR3C1 (nuclear receptor subfamily 3 group C member 1)
- SLC12A6 (solute carrier family 12 member 6)

Weak evidence from Sequencing, PAR-CLIP, PMID 20371350 (46):
- ACTR2 (actin related protein 2)
- AKAP11 (A-kinase anchoring protein 11)
- ARHGAP1 (Rho GTPase activating protein 1)
- ARHGAP12 (Rho GTPase activating protein 12)
- B2M (beta-2-microglobulin)
- BNIP2 (BCL2 interacting protein 2)
- BTG3 (BTG anti-proliferation factor 3)
- C18orf32 (chromosome 18 open reading frame 32)
- C3orf38 (chromosome 3 open reading frame 38)
- CCND1 (cyclin D1)
- CNOT4 (CCR4-NOT transcription complex subunit 4)
- DCAF8 (DDB1 and CUL4 associated factor 8)
- EFCAB14 (EF-hand calcium binding domain 14)
- F3 (coagulation factor III, tissue factor)
- FBXL5 (F-box and leucine rich repeat protein 5)
- FEM1C (fem-1 homolog C)
- HAUS8 (HAUS augmin like complex subunit 8)
- KLHL28 (kelch like family member 28)
- LDLR (low density lipoprotein receptor)
- LIMA1 (LIM domain and actin binding 1)
- MAP7 (microtubule associated protein 7)
- MAPRE3 (microtubule associated protein RP/EB family member 3)
- MIDN (midnolin)
- MIMS1 (mitochondrial inner membrane structural 1)
- MYLIP (myosin regulatory light chain interacting protein)
- NACC2 (NACC family member 2)
- NIBAN1 (niban apoptosis regulator 1)
- NUFIP2 (nuclear FMR1 interacting protein 2)
- OTUD4 (OTU deubiquitinase 4)
- PDRG1 (p53 and DNA damage regulated 1)
- PHAF1 (phagophore assembly factor 1)
- PPP1R15B (protein phosphatase 1 regulatory subunit 15B)
- PTPN4 (protein tyrosine phosphatase non-receptor type 4)
- RAB5B (RAB5B, member RAS oncogene family)
- RRAS2 (RAS related 2)
- RUNX3 (RUNX family transcription factor 3)
- SLC5A3 (solute carrier family 5 member 3)
- SMAD4 (SMAD family member 4)
- SRSF2 (serine and arginine rich splicing factor 2)
- TAX1BP1 (Tax1 binding protein 1)
- TMEM127 (transmembrane protein 127)
- UBXN2A (UBX domain protein 2A)
- ZC3H12C (zinc finger CCCH-type containing 12C)
- ZNF202 (zinc finger protein 202)
- ZNF264 (zinc finger protein 264)
- ZNF417 (zinc finger protein 417)

Weak evidence from Sequencing, PMID 20371350 (191):
TRIP10 EZH1 ZNF180 AGO1 TYW5 GRAMD1A PTGR3 ANKFY1 NUP107 MYO1E WIZ DDX46 CALCOCO2 PRKACB ZBTB33 PLEKHA1 UBE3B ZNF813 VLDLR ARID4B TBC1D20 OSR1 CSNK1G1 BTBD10 CDC37L1
LYST RYBP MAN1C1 WDR33 NFIB POGK PBXIP1 EPHA7 FRS2 GPATCH2 ARSJ GNB4 RSRP1 LIX1L ARIH2 GPR137C NIN PXYLP1 KATNAL1 PPP6R2 TMEM168 VMA21 PDE3B ANKRD52 WDR26
COQ2 UBE2J1 SAMD12 STAT3 MED12L ATP6V1G2-DDX39B TSN REEP3 MYO19 FIGNL1 HCCS LUZP1 UBR5 ARCN1 RHEBL1 SRPK1 EGLN3 ARL1 PGM2L1 SYBU GRB2 STYX PHF10 CCNG2 GPN3
TSG101 SGMS1 DYRK2 MLLT6 SPTBN1 ICMT FBXL3 TMX3 UBR1 PAPOLA RPA2 MZT1 FCHO2 NUAK1 IRF1 DMAC2 CD46 KDM3B DUSP8 FKBP7 ADAR SEC23A ZNF217 SGTB FYCO1
DCTN4 PKD2 ZFP91 HEG1 ADARB1 ZMIZ1 SPOPL SUCO KMT5B BMPR2 MSANTD4 YOD1 TOLLIP ASB1 CPPED1 TNFRSF21 IKZF4 CAV2 ZNF148 ATXN1 DDX39B ANKRD29 FMNL2 RRN3 CRY2
RNF145 ZNF143 SERTAD2 RND3 SH3GLB1 CD164 SFXN5 PRRG1 SOWAHC EPHA4 CREBRF REV3L USP21 HARS1 LHFPL2 ZIC5 KLF11 MTPAP PBRM1 MED13L AP1G1 NUP58 RMDN3 TAF6 WDR1
TMEM100 ACIN1 DSTYK FOXJ3 SAMD8 SPRED1 CNOT12 DPP8 ZBTB21 CAPRIN2 ZNF805 YTHDC1 GNA12 LRRC58 HOOK1 NAA30 PBX3 RBBP7 NR2C2AP LAPTM4B DDX5 C5orf22 SH3PXD2A PRUNE2 KMT2D
NDEL1 ZBTB41 RNF34 EGR2 YY1 KLF9 PDZD11 PHC3 ASF1A SNAPIN PCID2 DCTN6 RB1 DMKN STC2 NHLRC3

Weak evidence from qRT-PCR, PMID 24367666 (5):
- HLA-F (major histocompatibility complex, class I, F)
- ICAM1 (intercellular adhesion molecule 1)
- MYC (MYC proto-oncogene, bHLH transcription factor)
- TGFB1 (transforming growth factor beta 1)
- WNT2B (Wnt family member 2B)
